# TENT2 (terminal nucleotidyltransferase 2)

Organism: Homo sapiens
Source: PhosphoSitePlus regulatory sites

Modified sites with a known effect (2):
- S62 phosphorylation: QLTYGNVsPIQTSAS | function: molecular association, regulation; enzymatic activity, altered; enzymatic activity, induced | process: RNA stability, altered | other binding: RNA (induced) | PMID 31057087; 34288801
- S116 phosphorylation: LSGERRYsMPPLFHT | function: molecular association, regulation; enzymatic activity, inhibited; enzymatic activity, altered | process: RNA stability, altered | other binding: RNA (disrupted) | PMID 31057087; 34288801

Protein type: EC 2.7.7.19; RNA processing; Transferase
UniProt: Q6PIY7
